# ZYC300 Drug Metabolism (SMP0127846)

Organism: Homo sapiens
Category: Metabolite Pathway / Metabolic

## Compounds and other labels in the diagram
Amino acids; Protein